Reaction: 2 H(+) + 2 androsterone + 3 O2 + 2 NADPH = 2 3beta,16alpha-dihydroxy-androst-5-en-17-one + 2 NADP(+) + 4 H2O
Mass and charge balanced.
Compounds:
- H(+) (MNXM1; mnx:PROTON), H, charge 1, SMILES [H+]
- androsterone (MNXM730462; chebi:16032), C19H30O2, charge 0, SMILES C[C@]12CC[C@@H](O)C[C@@H]1CC[C@@H]1[C@@H]2CC[C@]2(C)C(=O)CC[C@@H]12
- O2 (MNXM735438; chebi:15379), O2, charge 0, SMILES O=O
- NADPH (MNXM738702; chebi:57783), C21H26N7O17P3, charge -4, SMILES NC(=O)C1=CN([C@@H]2O[C@H](COP(=O)([O-])OP(=O)([O-])OC[C@H]3O[C@@H](N4C=NC5=C4N=CN=C5N)[C@H](OP(=O)([O-])[O-])[C@@H]3O)[C@@H](O)[C@H]2O)C=CC1
- 3beta,16alpha-dihydroxy-androst-5-en-17-one (MNXM2595; chebi:27771), C19H28O3, charge 0, SMILES C[C@]12CC[C@H](O)CC1=CC[C@@H]1[C@@H]2CC[C@]2(C)C(=O)[C@H](O)C[C@@H]12
- NADP(+) (MNXM5; chebi:58349), C21H25N7O17P3, charge -3, SMILES NC(=O)C1=CC=C[N+]([C@@H]2O[C@H](COP(=O)([O-])OP(=O)([O-])OC[C@H]3O[C@@H](N4C=NC5=C4N=CN=C5N)[C@H](OP(=O)([O-])[O-])[C@@H]3O)[C@@H](O)[C@H]2O)=C1
- H2O (WATER; mnx:WATER), H2O, charge 0, SMILES [H]O[H]

The same reaction in each source database:
- BiGG: 2 H2O H2O + Nicotinamide adenine dinucleotide phosphate + 16alpha-hydroxydehydroepiandrosterone = H+ + Nicotinamide adenine dinucleotide phosphate - reduced + 1.5 O2 O2 + Andrstrn c

Names: 17-beta-hydroxysteroid dehydrogenase (type 7)

Source identifiers: BiGG HSD17B9r
MetaNetX MNXR100723
